GHRL
Organism: Homo sapiens
Identifier: Q9UBU3
Protein name: Appetite-regulating hormone

Regulation collected from pathway and interaction resources:
PRKCB (Protein kinase C beta type) acts on GHRL [PhosphoSite, iPTMnet; PMID 18343535]
Signalling regulators without a cited paper, each inhibits GHRL: CORT, INS [Wang]; LEAP2 [CellChatDB-cofactors]
Signalling regulators without a cited paper, each activates GHRL: CRH, GHRH, KLF4, TXLNG [Wang]
USF1 (Upstream stimulatory factor 1) induces transcription of GHRL [ExTRI, NTNU.Curated, RegNetwork, TRED, DoRothEA confidence D; PMID 15142980, 15604212]
KLF4 (Krueppel-like factor 4) induces transcription of GHRL [ExTRI, NTNU.Curated; PMID 19327128]
Phosphorylation at Ser41 by PRKCB [PhosphoSite]

Intercellular roles and location: ecm, extracellular, intracellular, ligand, secreted
SIGNOR pathways: GPCR_CRC
NetPath pathways: Ghrelin